AraQ regulon
Gardnerella vaginalis 409-05, RegPrecise 3

Biological process: Central carbohydrate metabolism; Arabinose utilization; Arabinose oligosaccharide utilization
Regulator family: LacI
Regulator locus tag: HMPREF0424_0351
Regulog: AraQ - Bifidobacteriaceae
Regulator type: Transcription factor
Size: 3 genes in 3 operons
Method: comparative genomics reconstruction; positions are relative to the first gene's start codon

Regulated operons:
- eno. Site: TATTGTGAACGTTCACGGCA at -106 (score 5.3). Genes: eno (HMPREF0424_0662): Enolase (EC 4.2.1.11).
- gap. Site: GCATGTTAACGCTCACTGTT at -161 (score 4.9). Genes: gap (HMPREF0424_0471): NAD-dependent glyceraldehyde-3-phosphate dehydrogenase (EC 1.2.1.12).
- pyk. Site: TTCTGTGAGCGTTCACAAAA at -146 (score 6). Genes: pyk (HMPREF0424_0607): Pyruvate kinase (EC 2.7.1.40).
